Mitoxantrone
Rattus, Comparative Toxicogenomics Database, MeSH D008942

Interactions in context:
- ABCG2 protein affects the export of Mitoxantrone (PMID 15773906)
